EC 2.1.1.211: tRNASer (uridine44-2'-O)-methyltransferase (BRENDA)
Reaction: S-adenosyl-L-methionine + uridine44 in tRNASer = S-adenosyl-L-homocysteine + 2'-O-methyluridine44 in tRNASer
Class: Transferases > Transferring one-carbon groups > Methyltransferases
Synonyms: TRM44
MetaCyc pathways: tRNA methylation (yeast)

Protein in Saccharomyces cerevisiae: TRM44 (Q02648) [Kotelawala 2008]
Natural substrates and products in Saccharomyces cerevisiae: S-adenosyl-L-methionine + uridine44 in tRNASer -> S-adenosyl-L-homocysteine + 2'-O-methyluridine44 in tRNASer (2'-O-methylation of uridine44 contributes to stability of tRNASer(CGA)) [Kotelawala 2008]
Substrates and products in Saccharomyces cerevisiae: S-adenosyl-L-methionine + uridine44 in tRNASer -> S-adenosyl-L-homocysteine + 2'-O-methyluridine44 in tRNASer [Kotelawala 2008]
Function in Saccharomyces cerevisiae: malfunction (trm44-DELTA strain lacks 2'-O-methyltransferase activity and has undetectable levels of Um44 in its tRNASer. Although trm44-DELTA mutants have no detectable growth defect, TRM44 is required for survival at 33°C in a tan1-DELTA mutant strain, which lacks ac4C12 in tRNASer and tRNALeu) [Kotelawala 2008]
Cloning in Saccharomyces cerevisiae: expression in Escherichia coli [Kotelawala 2008]
Purification in Saccharomyces cerevisiae: recombinant enzyme [Kotelawala 2008]
Names used in Saccharomyces cerevisiae: TRM44 [Kotelawala 2008]

References:
[Kotelawala 2008] Kotelawala, L.; Grayhack, E.J.; Phizicky, E.M. Identification of yeast tRNA Um(44) 2'-O-methyltransferase (Trm44) and demonstration of a Trm44 role in sustaining levels of specific tRNA(Ser) species (2008), RNA, 14, 158-169.